MNXR196469: lysozyme

Reaction: a peptidoglycan with N-acetylmuramoyl-pentapeptide at the reducing end (MNXM1563037) + a peptidoglycan with N-acetyl-beta-D-glucosamine at the non-reducing end (MNXM1563045) = a peptidoglycan (MNXM732317) + H2O (WATER)
Mass and charge balanced.
Compounds:
- a peptidoglycan with N-acetylmuramoyl-pentapeptide at the reducing end (MNXM1563037; metacycM:Peptide-Peptidoglycan-NAcMur), C39H63N8O20*2, charge -1, SMILES [*]O[C@H]1[C@H](O)[C@@H](NC(C)=O)[C@H](O[C@H]2[C@H](O[C@H](C)C(=O)N[C@@H](C)C(=O)N[C@H](CCC(=O)N[C@@H](CCCC([*])[NH3+])C(=O)N[C@H](C)C(=O)N[C@H](C)C(=O)[O-])C(=O)[O-])[C@@H](NC(C)=O)C(O)O[C@@H]2CO)O[C@@H]1CO
- a peptidoglycan with N-acetyl-beta-D-glucosamine at the non-reducing end (MNXM1563045; metacycM:Peptidoglycan-GlcNAC), C39H63N8O20*2, charge -1, SMILES [*]O[C@@H]1O[C@H](CO)[C@@H](O[C@@H]2O[C@H](CO)[C@@H](O)[C@H](O)[C@H]2NC(C)=O)[C@H](O[C@H](C)C(=O)N[C@@H](C)C(=O)N[C@H](CCC(=O)N[C@@H](CCCC([*])[NH3+])C(=O)N[C@H](C)C(=O)N[C@H](C)C(=O)[O-])C(=O)[O-])[C@H]1NC(C)=O
- a peptidoglycan (MNXM732317; metacycM:Peptidoglycans), C78H124N16O39*4, charge -2, SMILES [*]O[C@@H]1O[C@H](CO)[C@@H](O[C@@H]2O[C@H](CO)[C@@H](O[C@@H]3O[C@H](CO)[C@@H](O[C@@H]4O[C@H](CO)[C@@H](O[*])[C@H](O)[C@H]4NC(C)=O)[C@H](O[C@H](C)C(=O)N[C@@H](C)C(=O)N[C@H](CCC(=O)N[C@@H](CCCC([*])[NH3+])C(=O)N[C@H](C)C(=O)N[C@H](C)C(=O)[O-])C(=O)[O-])[C@H]3NC(C)=O)[C@H](O)[C@H]2NC(C)=O)[C@H](O[C@H](C)C(=O)N[C@@H](C)C(=O)N[C@H](CCC(=O)N[C@@H](CCCC([*])[NH3+])C(=O)N[C@H](C)C(=O)N[C@H](C)C(=O)[O-])C(=O)[O-])[C@H]1NC(C)=O
- H2O (WATER; mnx:WATER), H2O, charge 0, SMILES [H]O[H]
EC numbers: 3.2.1.17 (lysozyme)

The same reaction in each source database:
- MetaCyc 3.2.1.17-RXN: a peptidoglycan + H2O => a peptidoglycan with N-acetylmuramoyl-pentapeptide at the reducing end + a peptidoglycan with N-acetyl-beta-D-glucosamine at the non-reducing end
